PECR: pathway-derived functional interactions
Reactome functional interaction network. Organism: Homo sapiens.

- PECR is acted on by [expression control] HNF4A.
- PECR is functionally linked, without direction, to [same complex, shared input] PEX10, PEX12, PEX13, PEX14, PEX2, PEX5.